Pathway figure: Schematic diagram demonstrates intracellular signaling events in the Ras/ERK1/2 pathway as well as the upstream and downstream cascades activated by GDNF in the C18-4 cells
Paper: GDNF Induces CREB-1, ATF-1, and CREM-1 Phosphorylation and Up-regulates c-fos Transcription via the Ras/ERK1/2 Pathway to Promote Mouse Spermatogonial Stem Cell Proliferation. Zuping He, et al. Stem Cells. ;26(1):266-278. PMC2905627, Figure 7
Possible Homo sapiens genes, matched automatically to the figure's text: GDNF, GFRA1, RET, GRB2, ATF1, CDK2

Caption: The schematic diagram demonstrates intracellular signaling events in the Ras/ERK1/2 pathway as well as the upstream and downstream cascades activated by GDNF in the C18-4 cells. “P” indicates “phosphorylate”, and “A” denotes “activate”.
